2-isopropylmalate synthase (leuA, UniProt P09151)

Organism: Escherichia coli K-12
EC: 2.3.3.13

Reactions catalysed
3-Methyl-2-oxovaleric acid + Water + Acetyl-CoA => Coenzyme A + Hydrogen Ion + 2-Isopropylmalic acid

Reactions it takes part in
2-isopropylmalate synthase ;α-isopropylmalate synthase => 2-isopropylmalate synthase

Function
Involved in 2-isopropylmalate synthase activity. Catalyzes the condensation of the acetyl group of acetyl-CoA with 3-methyl-2-oxobutanoate (2-oxoisovalerate) to form 3-carboxy-3-hydroxy-4-methylpentanoate (2-isopropylmalate).